Magnesium Hydroxide
Homo sapiens, Comparative Toxicogenomics Database, MeSH D008276

Interactions in context:
- [Aluminum Hydroxide co-treated with Magnesium Hydroxide] promotes the reaction [N-t-butyl-n'-tetradecyl-3-tetradecylaminopropionamidine results in increased activity of CASP1 protein] (PMID 22075093)
- [Aluminum Hydroxide co-treated with Magnesium Hydroxide] promotes the reaction [N-t-butyl-n'-tetradecyl-3-tetradecylaminopropionamidine results in increased expression of and results in increased secretion of CASP1 protein modified form] (PMID 22075093)
- CASP1 protein affects the reaction [[Lipopolysaccharides co-treated with [Aluminum Hydroxide co-treated with Magnesium Hydroxide]] results in increased cleavage of and results in increased secretion of IL1B protein] (PMID 18604214)
- Magnesium Hydroxide inhibits the reaction [Acetylcholine results in increased activity of [CHRNA4 protein co-treated with CHRNB2 protein]] (PMID 22750351)
- [Aluminum Hydroxide co-treated with Magnesium Hydroxide] inhibits the reaction [K-12 lipopolysaccharide results in increased secretion of CXCL10 protein] (PMID 17404311)
- [[Aluminum Hydroxide co-treated with Magnesium Hydroxide] co-treated with K-12 lipopolysaccharide] results in increased secretion of IL1B protein modified form (PMID 17404311)
- [Aluminum Hydroxide co-treated with Magnesium Hydroxide] results in increased secretion of IL1B protein (PMID 22075093)
- [Lipopolysaccharides co-treated with [Aluminum Hydroxide co-treated with Magnesium Hydroxide]] results in increased cleavage of and results in increased secretion of IL1B protein (PMID 18604214)
- N-t-butyl-n'-tetradecyl-3-tetradecylaminopropionamidine promotes the reaction [[Aluminum Hydroxide co-treated with Magnesium Hydroxide] results in increased secretion of IL1B protein] (PMID 22075093)
